Pathway: L-leucine biosynthesis
Organism: Heliobacterium modesticaldum (strain ATCC 51547 / Ice1)

Class: Amino-acid biosynthesis

Sub-pathway: L-leucine from 3-methyl-2-oxobutanoate
Step 1 of 4: 2-isopropylmalate synthase, gene leuA (Helmi_14620), UniProt B0TCR1, EC 2.3.3.13
  3-methyl-2-oxobutanoate + acetyl-CoA + H2O = (2S)-2-isopropylmalate + CoA + H(+) [RHEA:21524]
  Cofactors: Mn(2+)
  Location: Cytoplasm
  Evidence for the pathway: by sequence model
Step 2 of 4: 3-isopropylmalate dehydratase large subunit, gene leuC (Helmi_14630), UniProt B0TCR2, EC 4.2.1.33
  (2R,3S)-3-isopropylmalate = (2S)-2-isopropylmalate [RHEA:32287]
  Cofactors: [4Fe-4S] cluster
  Evidence for the pathway: by sequence model
Step 2 of 4: 3-isopropylmalate dehydratase small subunit, gene leuD (Helmi_14640), UniProt B0TCR3, EC 4.2.1.33
  (2R,3S)-3-isopropylmalate = (2S)-2-isopropylmalate [RHEA:32287]
  Function: Catalyzes the isomerization between 2-isopropylmalate and 3-isopropylmalate, via the formation of 2-isopropylmaleate.
  Evidence for the pathway: by sequence model
